Organism: Rickettsia felis (strain ATCC VR-1525 / URRWXCal2) (Rickettsia azadi)

Sub-pathway: protein N(6)-(lipoyl)lysine from octanoyl-[acyl-carrier-protein]
Step 1 of 2: Octanoyltransferase, gene lipB (RF_1383), UniProt Q4UJQ5, EC 2.3.1.181
  octanoyl-[ACP] + L-lysyl-[protein] = N(6)-octanoyl-L-lysyl-[protein] + holo-[ACP] + H(+) [RHEA:17665]
  Location: Cytoplasm
  Evidence for the pathway: by sequence model
Step 2 of 2: Lipoyl synthase, gene lipA (RF_1187), UniProt Q4UK97, EC 2.8.1.8
  [[Fe-S] cluster scaffold protein carrying a second [4Fe-4S](2+) cluster] + N(6)-octanoyl-L-lysyl-[protein] + 2 oxidized [2Fe-2S]-[ferredoxin] + 2 S-adenosyl-L-methionine + 4 H(+) = [[Fe-S] cluster scaffold protein] + N(6)-[(R)-dihydrolipoyl]-L-lysyl-[protein] + 4 Fe(3+) + 2 hydrogen sulfide + 2 5'-deoxyadenosine + 2 L-methionine + 2 reduced [2Fe-2S]-[ferredoxin] [RHEA:16585]
  Cofactors: [4Fe-4S] cluster
  Location: Cytoplasm
  Evidence for the pathway: by sequence model

Pathway: protein lipoylation via endogenous pathway (protein modification) in Rickettsia felis (strain ATCC VR-1525 / URRWXCal2) (Rickettsia azadi).
